2'-Deoxy-5-hydroxymethylcytidine-5'-triphosphate
KEGG compound C11039

Properties:
Formula: C10H18N3O14P3
Exact mass: 497.0002
Mol weight: 497.18

Reactions:
2'-Deoxy-5-hydroxymethylcytidine-5'-diphosphate + ATP <=> 2'-Deoxy-5-hydroxymethylcytidine-5'-triphosphate + ADP (R00139, EC 2.7.4.6)
2'-Deoxy-5-hydroxymethylcytidine-5'-triphosphate <=> 5-Hydroxymethylcytosine in DNA (R11029, EC 2.7.7.7)

Pathways:
Pyrimidine metabolism (map00240)

Cross-references:
PubChem: 13222
ChEBI: 836
J-GLOBAL: J1.301.486H
